Tgfb3: innate immunity interactions
Curated in InnateDB. Organism: Mus musculus.

- INHA interacts with Tgfb3 (physical association). cross-linking study, gonadotrophic cell, PMID 12456797